Organism: Francisella tularensis subsp. tularensis (strain FSC 198)

Sub-pathway: succinate from succinyl-CoA (ligase route)
Step 1 of 1: Succinate--CoA ligase [ADP-forming] subunit beta, gene sucC (FTF0504c), UniProt Q14IV5, EC 6.2.1.5
  succinyl-CoA + ADP + phosphate => succinate + ATP + CoA [RHEA:17661]
  succinyl-CoA + GDP + phosphate => GTP + succinate + CoA [RHEA:22120]
  Cofactors: Mg(2+)
  Function: Succinyl-CoA synthetase functions in the citric acid cycle (TCA), coupling the hydrolysis of succinyl-CoA to the synthesis of either ATP or GTP and thus represents the only step of substrate-level phosphorylation in the TCA. The beta subunit provides nucleotide specificity of the enzyme and binds the substrate succinate, while the binding sites for coenzyme A and phosphate are found in the alpha subunit.
  Evidence for the pathway: by sequence model

Pathway: tricarboxylic acid cycle (carbohydrate metabolism) in Francisella tularensis subsp. tularensis (strain FSC 198).
